SNORD115-48 (Homo sapiens): relations recorded in Comparative Toxicogenomics Database

SNORD115-48 is affected by benzo[a]pyrene [PMID 27901495].